ERK cascade ( FGF signaling pathway )
Source: INOH, through Pathway Commons. Organism: Homo sapiens.
Pathway Commons derived these pairs by rule from the database's reactions. Any PMIDs belong to those reactions, and may not test the pair. Where INOH names a whole class, such as kinases, every member is listed, tested or not.

Binary relations derived from the pathway's reactions:
MAP2K1 changes the state of MAPK1 [PMID 1330321, 1381507, 3287375, 7559390, 7651428, 7898932 and 983 more]; MAPK3 [PMID 1330321, 1381507, 1835084, 3287375, 7535768, 7559390 and 1109 more].
MAP2K2 changes the state of MAPK1 [PMID 1330321, 1381507, 3287375, 7559390, 7651428, 7898932 and 154 more]; MAPK3 [PMID 1330321, 1381507, 1835084, 3287375, 7535768, 7559390 and 1099 more].
MAPK1 changes the state of ELK1 [PMID 7588619, 7889942, 8007980, 8262053, 8386592, 8477450 and 45 more]; ELK3, ETV5, ETV6, FLI1, SPI1 [PMID 15082862]; ELK4 [PMID 15082862, 15207816]; ERG [PMID 15082862, 22115753, 22497526, 23918819, 24275569, 24719451 and 4 more]; ETS1 [PMID 8552081, 8761310, 9864370, 10358095, 11739801, 11782450 and 13 more]; ETS2 [PMID 8552081, 10358095, 11782450, 15082862, 15572696, 20534573].
MAPK3 changes the state of ELK1 [PMID 7588619, 7889942, 8007980, 8262053, 8386592, 8477450 and 45 more]; ELK3, ERG, ETV5, FLI1, SPI1 [PMID 15082862]; ELK4 [PMID 9130707, 15082862, 15207816, 26028036]; ETS1 [PMID 8552081, 10358095, 11782450, 11948414, 15082862, 15572696 and 1 more]; ETS2 [PMID 8552081, 10358095, 11782450, 15082862, 15572696, 20534573]; ETV6 [PMID 12435397, 15060146, 15082862, 18022807, 18212344, 19369195 and 17 more].
MAP2K1 controls phosphorylation of MAPK1 [PMID 1330321, 1381507, 7559390, 7651428, 7898932, 7992057 and 938 more]; MAPK3 [PMID 1330321, 1381507, 1835084, 7535768, 7559390, 7651428 and 1060 more].
MAP2K2 controls phosphorylation of MAPK1 [PMID 1330321, 1381507, 7559390, 7651428, 7898932, 7992057 and 110 more]; MAPK3 [PMID 1330321, 1381507, 1835084, 7535768, 7559390, 7651428 and 1059 more].
Each of MAPK1, MAPK3 controls phosphorylation of ELK1 [PMID 7588619, 7889942, 8007980, 8262053, 8386592, 8477450 and 42 more].

Genes (14): ELK1, ELK3, ELK4, ERG, ETS1, ETS2, ETV5, ETV6, FLI1, MAP2K1, MAP2K2, MAPK1, MAPK3, SPI1